DDL1 (SGD:S000005548)
GO-CAM causal activity model. Organism: Saccharomyces cerevisiae S288C.

Annotated activities:
- DDL1 has glycerophospholipase activity; input phosphatidic acid [PMID 27746179]
- DDL1 has glycerophospholipase activity; input phosphatidylethanolamine [PMID 27402848, PMID 27746179]
- DDL1 has glycerophospholipase activity [PMID 27402848]
- DDL1 has glycerophospholipase activity; input cardiolipin [PMID 27402848]
- DDL1 has glycerophospholipase activity; input phosphatidylcholine [PMID 27746179]
- DDL1 has glycerophospholipase activity; input phosphatidylglycerol [PMID 27402848]
- DDL1 acts in phospholipid metabolic process [PMID 27402848]
- DDL1 acts in cardiolipin metabolic process [PMID 27402848]
- DDL1 acts in phosphatidylethanolamine metabolic process [PMID 27402848]
Other statements:
- DDL1 (located in mitochondrial matrix) [PMID 27746179]
- DDL1 (located in mitochondrion) [PMID 14562095]